Regulated entity: RASGRP3
Type: protein
Organism: Homo sapiens
Identifier: Q8IV61
Protein name: Ras guanyl-releasing protein 3

Curated causal relations that act on it:
1. PRKCQ (Protein kinase C theta type) up-regulates RASGRP3 by phosphorylation at Thr133 (YDWMRRVtQRKKVSK).
  Evidence (PMID 15545601; Homo sapiens, B-lymphocyte): Activation of rasgrp3 by phosphorylation of thr-133 is required for b cell receptor-mediated ras activation. our data suggest that pkc, after being activated by diacylglycerol, phosphorylates rasgrp3, thereby contributing to its full activation.
2. CREB5 (Cyclic AMP-responsive element-binding protein 5) represses the expression of RASGRP3 by transcriptional regulation (indirect).
  Evidence (PMID 21132541; Homo sapiens, transitional cell carcinoma cell): Our result verified CREB5 biological regulation module in the upstream of frontal cortex of HIVE-control patients (MAPKAPK3 activation; DGKG, LY96, TNFRSF11B inhibition) and downstream (ATP6V0E1, CFB, DGKG, MX1, TGFBR3 activation; LGALS3BP, RASGRP3, RDX, STAT1 inhibition),